eptapirone
organism not stated, Comparative Toxicogenomics Database, MeSH C115127

Interactions in context:
- eptapirone binds to and results in increased activity of HTR1A protein (PMID 12398907)
